EC 5.5.1.7: chloromuconate cycloisomerase

Other names: muconate cycloisomerase II
Class: Isomerases (EC 5.-.-.-) > Intramolecular lyases (EC 5.5.-.-) > Intramolecular lyases (EC 5.5.1.-)
Reaction catalysed:
- 2-[(2R)-2-chloro-2,5-dihydro-5-oxofuryl]acetate = 3-chloro-cis,cis-muconate + H(+)
Rhea reactions: 2-[(2R)-2-chloro-2,5-dihydro-5-oxofuryl]acetate = 3-chloro-cis,cis-muconate + H(+) (RHEA:11032)
Comments:
- Spontaneous elimination of HCl produces cis-4-carboxymethylenebut-2-en-4-olide.
- Also acts in reverse direction on 2-chloro-cis,cis-muconate.
- Not identical with EC 5.5.1.1 or EC 5.5.1.11.
Cofactors recorded on its proteins: Mn(2+) (6)
Pathways recorded on its proteins:
- Aromatic compound metabolism; 3-chlorocatechol degradation (6)

Swiss-Prot proteins (6 in 5 organisms):
- Cupriavidus necator (Alcaligenes eutrophus) (Ralstonia eutropha): cbnB (P83763)
- Cupriavidus pinatubonensis (strain JMP 134 / LMG 1197) (Cupriavidus necator (strain JMP 134)): tfdDI (P05404), tfdDII (P42428)
- Delftia acidovorans (Pseudomonas acidovorans) (Comamonas acidovorans): tfdD (Q9RNZ9)
- Pseudomonas putida (Arthrobacter siderocapsulatus): clcB (P11452)
- Pseudomonas sp. (strain P51): tcbD (P27099)
